Organism: Prochlorococcus marinus (strain SARG / CCMP1375 / SS120)

Sub-pathway: glutathione from L-cysteine and L-glutamate
Step 2 of 2: Glutathione synthetase, gene gshB (Pro_0203), UniProt Q7TVB0, EC 6.3.2.3
  gamma-L-glutamyl-L-cysteine + glycine + ATP = glutathione + ADP + phosphate + H(+) [RHEA:13557]
  Cofactors: Mg(2+), Mn(2+)
  Evidence for the pathway: by sequence model

Pathway: glutathione biosynthesis (sulfur metabolism) in Prochlorococcus marinus (strain SARG / CCMP1375 / SS120).
